UDP-alpha-D-glucose:anthocyanidin-3-O-glucoside 2''-O-glucosyltransferase
KEGG reaction R10263

[Equation]
UDP-glucose + Anthocyanidin 3-O-beta-D-glucoside <=> UDP + Anthocyanidin 3-O-sophoroside

[Compounds]
  UDP (C00015, C9H14N2O12P2)
  UDP-glucose (C00029, C15H24N2O17P2)
  Anthocyanidin 3-O-beta-D-glucoside (C15539, C21H19O10R2)
  Anthocyanidin 3-O-sophoroside (C20471)

[Substrate-product pairs]
  UDP / UDP-glucose (RC00005)
  Anthocyanidin 3-O-beta-D-glucoside / Anthocyanidin 3-O-sophoroside (RC00049)

[Enzymes]
  anthocyanidin 3-O-glucoside 2''-O-glucosyltransferase (EC 2.4.1.297)

[Cross-references]
  RHEA: 35422
